somitogenesis enabled by setb Drer
GO-CAM causal activity model. Organism: Danio rerio.
Gene products: setb

Activities in causal order:
1. activity of setb [mutant phenotype: PMID 34230583]
   is causally upstream of or within somitogenesis [mutant phenotype: PMID 34230583]

2. activity of setb [mutant phenotype: PMID 34230583]
   is causally upstream of or within step 3 (regulation of smoothened signaling pathway) [mutant phenotype: PMID 34230583]

3. regulation of smoothened signaling pathway
   occurs in: trunk [PMID 34230583]